# CCSER2
Organism: Homo sapiens
Identifier: Q9H7U1
Protein name: Serine-rich coiled-coil domain-containing protein 2

Regulation collected from pathway and interaction resources:
1. AR (Androgen receptor) regulates transcription of CCSER2 [HTRIdb; PMID 20610535]
2. FOXP3 (Forkhead box protein P3) regulates transcription of CCSER2 [HTRIdb; PMID 20554955]
3. Binding partners, no direction known: ATRX [HPRD, SPIKE; PMID 16169070, 17145710]; CRADD [HPRD, SPIKE; PMID 16169070, 17145710]; GTF2H1 [HPRD, SPIKE; PMID 16169070, 17145710]; NDEL1 [HINT, IntAct, SPIKE; PMID 33961781, 17043677, 31413325, 17145710]; OFD1 [HPRD, SPIKE; PMID 16169070, 17145710]; PSMD11 [HPRD, SPIKE; PMID 16169070, 17145710]; STX1A [HPRD, SPIKE; PMID 16169070, 17145710]; TCEA2 [HPRD, SPIKE; PMID 16169070, 17145710]

Intercellular roles and location: intracellular